A biosynthetic gene cluster
Organism: Salinispora arenicola CNR107 (NCBI taxon 1169167)
Biosynthetic class: NRPS, Type I (thioesterases F583_RS0124820; release by macrolactonization); PKS, Type I
Locus: NZ_KB900339.1, positions 10670-45645
Annotation: completeness complete, quality questionable.

The only prior publication on this class of molecules are a japanese patent from 1998. I put in a placeholder PMID until our paper is accepted.

Genes, in cluster order
- F583_RS0124805 (WP_019032749.1; 519 aa, - strand): hypothetical protein. role: transport
- F583_RS0124810 (WP_019032750.1; 308 aa, - strand): multidrug ABC transporter ATP-binding protein. role: transport
- F583_RS01000000127200 (WP_080648942.1; 192 aa, + strand): TetR/AcrR family transcriptional regulator. predicted role: regulatory
- F583_RS0124820 (WP_019032752.1; 249 aa, - strand): hypothetical protein. role: scaffold biosynthesis; domain order Thioesterase
- F583_RS01000000127205 (WP_019032753.1; 1891 aa, - strand): non-ribosomal peptide synthetase. role: scaffold biosynthesis; domain order Condensation_LCL - AMP-binding - nMT - PCP - Condensation_LCL
- F583_RS0124830 (WP_019032754.1; 1818 aa, - strand): type I polyketide synthase. role: scaffold biosynthesis; domain order PKS_KS(Hybrid-KS) - PKS_AT - PKS_KR - PKS_DH2 - PCP
- F583_RS01000000127210 (WP_019032755.1; 2144 aa, - strand): non-ribosomal peptide synthetase. role: scaffold biosynthesis; domain order Condensation_LCL - AMP-binding - PCP - Condensation_LCL - AMP-binding - PCP
- F583_RS0124840 (WP_019032756.1; 995 aa, - strand): type I polyketide synthase. role: scaffold biosynthesis; domain order PKS_KS(Hybrid-KS) - PKS_AT - PKS_PP
- F583_RS01000000127215 (WP_019032757.1; 2249 aa, - strand): type I polyketide synthase. role: scaffold biosynthesis; domain order CAL_domain - ACP - PKS_KS(Hybrid-KS) - PKS_AT - PKS_KR - ACP
- F583_RS0124850 (WP_019032758.1; 158 aa, - strand): hypothetical protein. role: tailoring
- F583_RS01000000127220 (WP_019032759.1; 162 aa, - strand): hypothetical protein
- F583_RS01000000127225 (WP_155247000.1; 78 aa, + strand): hypothetical protein
- F583_RS0124865 (110 aa, - strand): MMPL family transporter
- F583_RS1000000129165 (WP_019032762.1; 56 aa, + strand): hypothetical protein
- F583_RS0124875 (81 aa, - strand): hypothetical protein. Derived by automated computational analysis using gene prediction method: GeneMarkS+.
- F583_RS0124880 (WP_019032764.1; 339 aa, + strand): NAD(P)-binding domain-containing protein. predicted role: biosynthetic, additional; domains Pyr_redox_2

Assembly line
Module 0 on F583_RS01000000127215 (PKS trans at starter): ligase - ACP
Module 1 on F583_RS01000000127215 (PKS modular): ketosynthase - acyltransferase - ketoreductase (stereochemistry A) - ACP
Module 2 on F583_RS0124840 (PKS modular): ketosynthase - acyltransferase - ACP
Module 3 on F583_RS01000000127210 (NRPS type1): condensation (LCL) - adenylation selecting glycine [Structure-based inference]
Module 4 on F583_RS01000000127210 (NRPS type1): condensation (LCL) - adenylation selecting serine [Structure-based inference]
Module 5 on F583_RS0124830 (PKS modular): ketosynthase - acyltransferase - ketoreductase - ACP
Module 6 on F583_RS01000000127205 (NRPS type1): condensation (LCL) - adenylation selecting glycine [Structure-based inference] - methyltransferase

References: PMID 28221346

This cluster makes BE-43547A1, BE-43547A2, BE-43547B1, BE-43547B2 and 3 more (MIBiG BGC0001331).

Compounds
- BE-43547A1: C30H49N3O7, 563.3571 Da; SMILES O=C(CNC([C@](O)(C)C1=O)=O)NC(/C=C/C(N(C)CC(O[C@@H](CCCCCCCCCCC(C)C)[C@@H]1C)=O)=O)=C; bioactivity: cytotoxic; structure evidence: NMR; Mass spectrometry; Total synthesis
- BE-43547A2: C30H49N3O7, 563.3571 Da; SMILES O=C(CNC([C@](O)(C)C1=O)=O)NC(/C=C/C(N(C)CC(O[C@@H](CCCCCCCCCCCCC)[C@@H]1C)=O)=O)=C; bioactivity: cytotoxic; structure evidence: NMR; Mass spectrometry
- BE-43547B1: C31H51N3O7, 577.3727 Da; SMILES O=C(CNC([C@](O)(C)C1=O)=O)NC(/C=C/C(N(C)CC(O[C@@H](CCCCCCCCCCC(C)CC)[C@@H]1C)=O)=O)=C; bioactivity: cytotoxic; structure evidence: Mass spectrometry
- BE-43547B2: C31H51N3O7, 577.3727 Da; SMILES O=C(CNC([C@](O)(C)C1=O)=O)NC(/C=C/C(N(C)CC(O[C@@H](CCCCCCCCCCCC(C)C)[C@@H]1C)=O)=O)=C; bioactivity: cytotoxic; structure evidence: Mass spectrometry
- BE-43547B3: C31H51N3O7, 577.3727 Da; SMILES O=C(CNC([C@](O)(C)C1=O)=O)NC(/C=C/C(N(C)CC(O[C@@H](CCCCCCCCCCCCCC)[C@@H]1C)=O)=O)=C; bioactivity: cytotoxic; structure evidence: Mass spectrometry
- BE-43547C1: C32H53N3O7, 591.3884 Da; SMILES O=C(CNC([C@](O)(C)C1=O)=O)NC(/C=C/C(N(C)CC(O[C@@H](CCCCCCCCCCCCCCC)[C@@H]1C)=O)=O)=C; bioactivity: cytotoxic; structure evidence: Mass spectrometry
- BE-43547C2: C32H53N3O7, 591.3884 Da; SMILES O=C(CNC([C@](O)(C)C1=O)=O)NC(/C=C/C(N(C)CC(O[C@@H](CCCCCCCCCCCCC(C)C)[C@@H]1C)=O)=O)=C; bioactivity: cytotoxic; structure evidence: Mass spectrometry